# C1y-C1y:*-*:C1x+C6a+N2y-C1x+C6a+N2y
KEGG reaction class RC03486 (atom-type changes at the reaction centre, the different atoms and the matched atoms)

Substrate-product pairs
(-)-Betonicine / Turicine
Stachydrine / D-Proline betaine

Reactions
(-)-Betonicine <=> Turicine (R11630)
Stachydrine <=> D-Proline betaine (R11631)
